Organism: Burkholderia phymatum STM815
Source: RegPrecise 3
Regulator type: Transcription factor
Size: 8 genes in 3 operons
Method: comparative genomics reconstruction; positions are relative to the first gene's start codon

Regulated operons:
- gbtA-gbtD-gbtB-gbtC. Site: GTGGTTC-(16)-ATGGTTC-(9)-GAACCGT at -161 (score 11.9). Genes: gbtA (Bphy_4321): Predicted gamma-aminobutyrate ABC transporter, ATP-binding component; gbtD (Bphy_4322): Predicted gamma-aminobutyrate ABC transporter, periplasmic binding protein; gbtB (Bphy_4323): Predicted gamma-aminobutyrate ABC transporter, permease component; gbtC (Bphy_4324): Predicted gamma-aminobutyrate ABC transporter, permease component.
- gabT-gabD. Site: TTGGCTC-(16)-ATGGCTC-(9)-GAGCCAA at -114 (score 11.9). Genes: gabT (Bphy_4618): Gamma-aminobutyrate:alpha-ketoglutarate aminotransferase (EC 2.6.1.19); gabD (Bphy_4617): Succinate-semialdehyde dehydrogenase [NADP+] (EC 1.2.1.16).
- gabT-gabD. Site: ATGGCTC-(16)-GTGGCTC-(9)-GAGCCGT at -143 (score 10.8). Genes: gabT (Bphy_4851): Gamma-aminobutyrate:alpha-ketoglutarate aminotransferase (EC 2.6.1.19); gabD (Bphy_4850): Succinate-semialdehyde dehydrogenase [NADP+] (EC 1.2.1.16).

Regulon: GabR regulon
Biological process: Gamma-aminobutyrate utilization
Effector: Gamma-aminobutyric acid
Regulator family: GntR/MocR
Regulator locus tag: Bphy_4320, Bphy_4852, Bphy_4619
Regulog: GabR - Burkholderia
